Methylisocitrate lyase (prpB, PA0796); also called 2-methylisocitrate lyase

Organism: Pseudomonas aeruginosa PAO1
General function: Involved in catalytic activity
Specific function: Catalyzes the formation of pyruvate and succinate from 2-methylisocitrate

Metabolites
Methylisocitric acid; Pyruvic acid; Succinic acid

Gene Ontology
Function: carbon-carbon lyase activity; catalytic activity; lyase activity; methylisocitrate lyase activity; oxo-acid-lyase activity
Process: carboxylic acid metabolic process; cellular metabolic process; metabolic process; monocarboxylic acid metabolic process; organic acid metabolic process; oxoacid metabolic process; propionate catabolic process; propionate catabolic process, 2-methylcitrate cycle; propionate metabolic process